Reaction: S-Adenosyl-L-methionine + N-Acetylneuraminate <-> S-Adenosyl-L-homocysteine + N-Acetyl-8-O-methyl-neuraminate (SABIO-RK)
MetaNetX Reaction: MNXR131436

Asterias rubens: Methyltransferases (EC 2.1.1). Source: The biosynthesis of 8-O-methylated sialic acids in the starfish Asterias rubens--isolation and characterisation of S-adenosyl-L-methionine:sialate-8-O-methyltransferase (PMID 9490063).
  - S-Adenosyl-L-methionine + N-Acetylneuraminate => S-Adenosyl-L-homocysteine + N-Acetyl-8-O-methyl-neuraminate; tissue gonad; activated by Mn2+; pH 8, 25 °C; Vmax 2.933e-06 mol s^-1 g^-1, concentration(S-Adenosyl-L-methionine) 2e-05 M, Vmax/Km(N-Acetylneuraminate) 0.009833 l g^-1 s^-1, concentration(Mn2+) 0.001 M, Km(N-Acetylneuraminate) 0.000299 M, concentration(unknown compound) 0.0004 mg/ml